A KEGG ortholog group

## Functional classification
KEGG Orthology (KO) > Brite Hierarchies > Protein families: genetic information processing > Ubiquitin system
Enzymes > 2. Transferases > 2.3  Acyltransferases > 2.3.2  Aminoacyltransferases > 2.3.2.27  RING-type E3 ubiquitin transferase
Ubiquitin system > Ubiquitin ligases (E3) > Single Ring-finger type E3 > Other single Ring-finger type E3

Name of this ortholog: E3 ubiquitin-protein ligase RGLG
KEGG ortholog K16280
Symbol: RGLG
EC: 2.3.2.27

## Genes in model organisms
Arabidopsis thaliana (thale cress): AT1G67800, RGLG4, RGLG1, RGLG2, RGLG3
Oryza sativa japonica (Japanese rice): 4324990, 4325244, 4341497, 4344608, 4345919, 4352002

## References
Yin XJ et al. Ubiquitin lysine 63 chain forming ligases regulate apical dominance in Arabidopsis. Plant Cell 19:1898-911 (2007) PMID:17586653
Cheng MC et al. Arabidopsis RGLG2, functioning as a RING E3 ligase, interacts with AtERF53 and negatively regulates the plant drought stress response. Plant Physiol 158:363-75 (2012) PMID:22095047
